Pathway figure: Proposed scheme linking metabolic and signaling pathways to insulin resistance in the heart
Paper: Insulin Resistance: Metabolic mechanisms and consequences in the heart. E. Dale Abel, et al. Arterioscler Thromb Vasc Biol. ;32(9):2068-2076. PMC3646067, Figure 1
Text mining of the figure suggests these Homo sapiens genes: TRA, CD36, TG, IRS1, IRS2, ACY1, MTOR, TRO, CAT

Caption: Proposed scheme linking metabolic and signaling pathways to insulin resistance in the heart. Enhanced supply of fatty acids results in enhanced fatty acid uptake into the heart, which in turn, leads to an increase in mitochondrial uptake of long chain fatty acyl CoA . β-oxidation of long chain acyl CoA in the heart is increased in insulin resistance, and may exceed the capacity of the TCA cycle and the electron transport chain to utilize β-oxidation products, leading to increased oxidative stress and ROS production. A mismatch between β-oxidation and the TCA cycle and electron transport chain leads to a buildup of products of incomplete β-oxidation. ROS and products of incomplete oxidation impact signaling cascade such as PKC, JNK and IKK, as well as that of IRS-1 and downstream signaling mediators in the insulin signaling pathway, such as PI3 kinase, Akt and AS160, resulting in reduced GLUT4 translocation and consequently a decrease in glucose uptake in to the heart. However, GLUT4 translocation has also been shown to be impaired in the heart in insulin resistant states in the absence of defects in PI3K and Akt signaling. In these circumstances, hyperactivation of Akt may further exacerbate lipotoxicity by increasing the translocation of CD36 to the plasma membrane. Increased β-oxidation leads to increased production of acetyl-CoA, NADH, AND FADH2, and citrate, which inhibit PDH and PFK respectively. Generation of Advanced glycation end product (AGE) precursors and AGEs due to increased flux of glucose via the aldose reductase pathway, are an unexplored pathway in insulin resistance. These pathways have been shown to impact signaling via PKC and PI3K/Akt and ROS generation.
